Organism: Homo sapiens
Source: DIANA-TarBase

Experimentally supported targets (141):
NSFL1C, WNK1, RNF19A, APP, DAZAP2, RPL4, SLC2A4, IKBKB, OTOP2, CCDC167, MBD6, KBTBD6, BCAR1, PTMA, MBLAC2, VANGL1, UBE4A, OSTC, WARS1, TIMP3, REV3L, CALD1, TMEM170A, PRRC2B, OGT,
ZNF652, EHF, HIPK1, PIGZ, H3C10, PALLD, SPTBN1, PTK2, FAM120A, SRRM2, GCK, DMRT2, CLIP1, TSLIG3A, SLC31A1, PKM, PRPF8, DSE, SHC1, CDKN1A, SSH2, RBPJ, TOMM70, TPP1, BCL6,
LY75, DDX17, FDFT1, USP45, TACC1, LTN1, FAT1, EIF2A, INA, EHD1, MTRNR2L9, GNPTAB, EPB41, CDC50A, ZNF518B, GRK2, BNIP3L, ZNF605, DST, NTRK2, ICAM1, ARL5B, SEPTIN3, VGLL4, HAPSTR1,
NUP58, H2BC11, BRD8, B4GALT5, TANC2, CDKN2AIP, UBE2J1, CCN1, TPM2, APOL6, TMEM135, GTPBP4, MACC1, OXA1L, XRCC6, FAM53B, SRSF10, ALDOA, HERPUD1, CDK8, THBS2, LTBP1, HNRNPR, DAAM2, ZMYM6,
DENND5B, SWI5, MED6, RBM14, MYO18A, PIP5K1A, RAB11A, FTO, KDM5C, FGFR1, FBXO7, PRADC1, ACTN4, ZNF827, ARPP19, OPA3, CBARP, EIF5B, MEF2A, GLG1, SNRNP200, SRPRA, PEDS1, LRPPRC, SH3GL1,
ILF3, YOD1, SRGN, FLII, SEC24A, KDM6B, CD38, BCS1L, ABCF2, DCTN6, CIC, HIPK2, EPM2AIP1, TUBB2A, YTHDF1, LUM

microRNA: hsa-miR-92a-1-5p
